Pathway figure: The ‘Metro-Rail Concept’ to targeted therapy of the pathophysiology of cirrhosis
Paper: Role of Granulocyte Colony-stimulating Factor Therapy in Cirrhosis, ‘Inside Any Deep Asking Is the Answering’. Cyriac Abby Philips, et al. J Clin Transl Hepatol. 2019 Dec 28;7(4):371-383. PMC6943215, F1
Automatic matches of the figure's words to Homo sapiens gene names (unchecked): CD14, HGF, IH

Caption: The development of cirrhosis follows well-coordinated steps that begin with the etiology, leading to sustained chronic inflammation (the control or command center; black bubble) that activates and promotes multiple pathways (rail-pathways, colored lines) that feature prominent mediators of inflammation and fibrosis (central stations, grey bubbles) and parallel assisting pathway intermediaries (secondary stations, small white bubbles) that ultimately lead to the destination (red bubble). Therapies that target only few of the pathway mediators do not tend to improve outcomes as expected; however, targeting the command center (etiology) along with controlling the central-stations (central inflammatory and fibrosis pathways) would impede progression to destination (cirrhosis).Abbreviations: BMDSC, bone marrow-derived stem cells; CCRs, chemokine receptors; CD, cluster of differentiation; CTGF, connective tissue growth factor; ECM, extracellular matrix; HGF, hepatocyte growth factor; HSC, hepatic stellate cell; IL, interleukin; IRF, interferon regulatory factor; JAK/STAT, Janus kinase/signal transducers and activators of transcription; LPS, lipopolysaccharide; MAP, mitogen activated protein; MCP, monocyte chemoattractant protein; MFB, myofibroblasts; NADPH, reduced form of nicotinamide adenine dinucleotide phosphate; NF-kB, nuclear factor kappa B; PDGF, platelet derived growth factor; PHT, portal hypertension; PI3K/Akt, phosphoinositide-3-kinase-protein kinase B; PPAR, peroxisome proliferator-activated receptors; SMA, smooth muscle antibody; SMADs, homologues of the Drosophila protein, mothers against decapentaplegic (Mad) and the Caenorhabditis elegans protein Sma; TGF, transforming growth factor; TIMP, tissue inhibitors of matrix metalloproteinase; TLR, toll-like receptor; TNF, tumor necrosis factor; VEGF, vascular endothelial growth factor.
